MNXR119384: oryzalexin A/C synthase

Reaction: NAD(P) + oryzalexin B = oryzalexin C + NAD(P)H
Not balanced or not checked.
Compounds:
- NAD(P) (MNXM137; metacycM:NAD-P-OR-NOP), C21H25N7O14P2*, charge -1, SMILES [*]O[C@@H]1[C@H](O)[C@@H](COP(=O)([O-])OP(=O)([O-])OC[C@H]2O[C@@H]([N+]3=CC=CC(C(N)=O)=C3)[C@H](O)[C@@H]2O)O[C@H]1N1C=NC2=C(N)N=CN=C21
- oryzalexin B (MNXM148387; metacycM:CPD-16613), C20H30O2, charge 0, SMILES C=C[C@@]1(C)C=C2[C@@H](CC1)[C@]1(C)CCC(=O)C(C)(C)[C@H]1C[C@@H]2O
- oryzalexin C (MNXM148388; metacycM:CPD-16614), C20H28O2, charge 0, SMILES C=C[C@@]1(C)C=C2C(=O)C[C@@H]3C(C)(C)C(=O)CC[C@@]3(C)[C@@H]2CC1
- NAD(P)H (MNXM162231; metacycM:NADH-P-OR-NOP), C21H26N7O14P2*, charge -2, SMILES [*]O[C@@H]1[C@H](O)[C@@H](COP(=O)([O-])OP(=O)([O-])OC[C@H]2O[C@@H](N3C=CCC(C(N)=O)=C3)[C@H](O)[C@@H]2O)O[C@H]1N1C=NC2=C1N=CN=C2N
EC numbers: 1.1.1

The same reaction in each source database:
- MetaCyc RXN-15465 (oryzalexin A/C synthase): oryzalexin B + NAD(P)+ => oryzalexin C + NAD(P)H + H+
- ModelSEED rxn42680 (oryzalexin A/C synthase): NAD-P-OR-NOP + oryzalexin B = H+ + NADH-P-OR-NOP + oryzalexin C
